# AR, androgen receptor (Macaca mulatta)

Lipid-related gene in the LIPID MAPS Proteome Database (LMP013820). Gene ID 574293. UniProt Q6QT55.

Map Location: chromosome:X
Function: Steroid hormone receptors are ligand-activated transcription factors that regulate eukaryotic gene expression and affect cellular proliferation and differentiation in target tissues. Transcription factor activity is modulated by bound coactivator and corepressor proteins. Transcription activation is down-regulated by NR0B2. Activated, but not phosphorylated, by HIPK3 and ZIPK/DAPK3 (By similarity).
Ptm: Palmitoylated by ZDHHC7 and ZDHHC21. Palmitoylation is required for plasma membrane targeting and for rapid intracellular signaling via ERK and AKT kinases and cAMP generation (By similarity).
Ptm: Phosphorylated in prostate cancer cells in response to several growth factors including EGF. Phosphorylation is induced by c-Src kinase (CSK). Tyr-510 is one of the major phosphorylation sites and an increase in phosphorylation and Src kinase activity is associated with prostate cancer progression (By similarity). Phosphorylation by TNK2 enhances the DNA-binding and transcriptional activity. Phosphorylation at Ser-65 by CDK9 regulates AR promoter selectivity and cell growth (By similarity).
Ptm: Sumoylated on Lys-371 (major) and Lys-496 (By similarity). Ubiquitinated. Deubiquitinated by USP26 (By similarity). 'Lys-6' and 'Lys-27'-linked polyubiquitination by RNF6 modulates AR transcriptional activity and specificity (By similarity).
Similarity: Belongs to the nuclear hormone receptor family. NR3 subfamily.
Similarity: Contains 1 nuclear receptor DNA-binding domain.
Subcellular Location: Nucleus {ECO:0000255 PROSITE- ProRule:PRU00407}. Cytoplasm Note=Predominantly cytoplasmic in unligated form but translocates to the nucleus upon ligand-binding. Can also translocate to the nucleus in unligated form in the presence of GNB2L1 (By similarity).
Subunit: Binds DNA as a homodimer. Part of a ternary complex containing AR, EFCAB6/DJBP and PARK7. Interacts with HIPK3 and NR0B2 in the presence of androgen. The ligand binding domain interacts with KAT7/HBO1 in the presence of dihydrotestosterone. Interacts with EFCAB6/DJBP, PELP1, PQBP1, RANBP9, RBAK, SPDEF, SRA1, TGFB1I1, ZNF318 and RREB1. Interacts with ZMIZ1/ZIMP10 and ZMIZ2/ZMIP7 which both enhance its transactivation activity. Interacts with SLC30A9 and RAD54L2/ARIP4. Interacts via the ligand-binding domain with LXXLL and FXXLF motifs from NCOA1, NCOA2, NCOA3, NCOA4 and MAGEA11. The AR N-terminal poly-Gln region binds Ran resulting in enhancement of AR-mediated transactivation. Ran-binding decreases as the poly-Gln length increases. Interacts with HIP1 (via coiled coil domain). Interacts (via ligand-binding domain) with TRIM68. Interacts with TNK2. Interacts with USP26. Interacts with RNF6. Interacts (regulated by RNF6 probably through polyubiquitination) with RNF14; regulates AR transcriptional activity. Interacts with PRMT2 and TRIM24. Interacts with GNB2L1/RACK1. Interacts with RANBP10; this interaction enhances dihydrotestosterone-induced AR transcriptional activity. Interacts with PRPF6 in a hormone-independent way; this interaction enhances dihydrotestosterone-induced AR transcriptional activity. Interacts with STK4/MST1. Interacts with ZIPK/DAPK3. Interacts with LPXN. Interacts with MAK. Part of a complex containing AR, MAK and NCOA3. Interacts with CRY1 (By similarity).
KEGG pathways: Oocyte meiosis; Pathways in cancer; Prostate cancer
GO function: androgen receptor activity (ISS); beta-catenin binding (ISS); ligand-activated sequence-specific DNA binding RNA polymerase II transcription factor activity (ISS); sequence-specific DNA binding (IEA); sequence-specific DNA binding transcription factor activity (ISS); steroid binding (IEA); transcription regulatory region DNA binding (ISS); zinc ion binding (IEA)
GO process: androgen receptor signaling pathway (ISS); intracellular receptor signaling pathway (ISS); negative regulation of extrinsic apoptotic signaling pathway (ISS); negative regulation of integrin biosynthetic process (ISS); positive regulation of NF-kappaB transcription factor activity (ISS); positive regulation of cell proliferation (ISS); positive regulation of phosphorylation (ISS); positive regulation of transcription from RNA polymerase II promoter (ISS); positive regulation of transcription, DNA-templated (ISS); regulation of establishment of protein localization to plasma membrane (ISS); transcription, DNA-templated (ISS)
GO component: cytoplasm (ISS); nuclear chromatin (ISS); nucleus (ISS)
Domains: Androgen receptor; Nuclear hormone receptor, ligand-binding; Nuclear hormone receptor, ligand-binding, core; Zinc finger, NHR/GATA-type; Zinc finger, nuclear hormone receptor-type